scriptaid
Mus musculus, Comparative Toxicogenomics Database, MeSH C410733

Scriptaid results in decreased activity of protein:
- Hdac5 (PMID 21454484)

Interactions in context:
- [scriptaid results in decreased activity of HDAC5 protein] which results in increased expression of CTNNB1 mRNA (PMID 21454484)
